Reaction: Aklavinone + dTDP-4-amino-2-deoxyrhamnose <-> dTDP + 4-Amino-2-deoxyrhamnosyl-aklavinone (SABIO-RK)

Streptomyces galilaeus: aklavinone 7-L-rhodosaminyltransferase (EC 2.4.1.326).
  Aklavinone + dTDP-4-amino-2-deoxyrhamnose => dTDP + 4-Amino-2-deoxyrhamnosyl-aklavinone; rate law Michaelis-Menten; recombinant; pH 7.5, 25 °C; concentration(Aklavinone) 1.5e-06 to 0.0002 M, Km(Aklavinone) 3.1e-06 ± 1e-07 M, concentration(dTDP-4-amino-2-deoxyrhamnose) 0.0016 M, concentration(AknT) 6e-05 M, concentration(unknown compound) 2.5e-06 M, kcat 0.002833 ± 0.0001667 s^-1
Streptomyces galilaeus: aklavinone 7-L-rhodosaminyltransferase (EC 2.4.1.326), aknS (Q9L4U6), AknT (Q9L4U5). Source: AknT is an activating protein for the glycosyltransferase AknS in L-aminodeoxysugar transfer to the aglycone of aclacinomycin A (PMID 15911373).
  dTDP-4-amino-2-deoxyrhamnose + Aklavinone => 4-Amino-2-deoxyrhamnosyl-aklavinone + dTDP; activated by AknT; rate law Michaelis-Menten; recombinant; pH 7.5, 25 °C; kcat 0.002833 ± 0.0001667 s^-1, concentration(AknT) 6e-05 M, Km(dTDP-4-amino-2-deoxyrhamnose) 0.0004072 ± 7.8e-06 M, concentration(dTDP-4-amino-2-deoxyrhamnose) 0 to 0.0016 M, concentration(Aklavinone) 0.0001 M, concentration(unknown compound) 2.5e-06 M